Organism: Wolinella succinogenes (strain ATCC 29543 / DSM 1740 / CCUG 13145 / JCM 31913 / LMG 7466 / NCTC 11488 / FDC 602W) (Vibrio succinogenes)

Sub-pathway: pyridoxine 5'-phosphate from D-erythrose 4-phosphate
Step 5 of 5: Pyridoxine 5'-phosphate synthase, gene pdxJ (WS0105), UniProt Q7MAP8, EC 2.6.99.2
  3-amino-2-oxopropyl phosphate + 1-deoxy-D-xylulose 5-phosphate = pyridoxine 5'-phosphate + phosphate + 2 H2O + H(+) [RHEA:15265]
  Location: Cytoplasm
  Evidence for the pathway: by sequence model

Pathway: pyridoxine 5'-phosphate biosynthesis (cofactor biosynthesis) in Wolinella succinogenes (strain ATCC 29543 / DSM 1740 / CCUG 13145 / JCM 31913 / LMG 7466 / NCTC 11488 / FDC 602W) (Vibrio succinogenes).
